Relations of Homo sapiens MIR582 in Comparative Toxicogenomics Database, through Pathway Commons

MIR582 is affected by 17beta-estradiol [PMID 36828454]; birabresib [PMID 30076183]; cadmium dichloride [PMID 20145152]; formaldehyde [PMID 21147603]; ozone [PMID 24771714].